Class: enzyme

Ligands:
- NKY80 (inhibitor, inhibition; pIC50 4.8; human; PMID 24006339)

Rank order of potency: Gβγ, Raf-evoked phosphorylation|Gαi, Ca2+, PKA-evoked phosphorylation, PKC-evoked phosphorylation, NO (Human)

Target: adenylyl cyclase 6
Family: Adenylyl cyclases (ACs)
Genes: human ADCY6; mouse Adcy6; rat Adcy6